Text mining of the figure suggests these Homo sapiens genes: SIRT1, IL1B, IL6

Caption: Schematic of a proposed working model wherein miR-210 positively regulates microglia-mediated neuroinflammation via activating the NF-κB signaling pathway by targeting SIRT1 and blocking p65 deacetylation. Upon recognition of DAMPs following acute hypoxic-ischemic insult, developing microglia initiate the TLR signaling pathway that leads to NF-κB activation. NF-κB induces the production of proinflammatory cytokines (such as TNF-α, IL-1β, and IL-6), NO, and ROS, which promotes the apoptotic death of neural cells and causes secondary neurotoxicity. However, SIRT1, as a negative regulator, governs the excessive activation of microglia by deacetylating p65 at lysine 310 and suppressing NF-κB activity. As a HIF-1α-induced master hypoxamir, miR-210 is upregulated in microglia in response to neonatal HI, which rescues NF-κB activity by targeting the NF-κB signaling negative regulator SIRT1. Therefore, through upregulation of NF-κB activity, miR-210, as an autologous factor, promotes sustained activation of microglia and enhances microglia-mediated neuroinflammation in the developing brain
Paper: MiRNA-210 induces microglial activation and regulates microglia-mediated neuroinflammation in neonatal hypoxic-ischemic encephalopathy. Bo Li, et al. Cell Mol Immunol. 2020 Sep;17(9):976-991. PMC7608107, F7
Pathway figure: A proposed working model wherein miR-210 positively regulates microglia-mediated neuroinflammation via activating the NFKB signaling pathway by targeting SIRT1 and blocking p65 deacetylation
